ferredoxin hydrogenase (EC 1.12.7.2): catalytic mechanism

The iron-only hydrogenase from Desulphovibrio desulphuricans is able to catalyse the heterolytic fission of molecular hydrogen to release protons and electrons. It is part of a family of iron-only hydrogenases which all have two iron centres at the active site, in contrast to the better known Ni-Fe hydrogenases with which they share no sequence or structural homology. The mechanism by which the hydrogenases work is of great interest to biologists and engineers alike as it offers the possibility of using hydrogen as a fuel more effectively.
Reference protein: Periplasmic [Fe] hydrogenase large subunit, hydA (P07598) of Nitratidesulfovibrio vulgaris (strain ATCC 29579 / DSM 644 / CCUG 34227 / NCIMB 8303 / VKM B-1760 / Hildenborough) (Desulfovibrio vulgaris); Periplasmic [Fe] hydrogenase small subunit, hydB (P07603) of Nitratidesulfovibrio vulgaris (strain ATCC 29579 / DSM 644 / CCUG 34227 / NCIMB 8303 / VKM B-1760 / Hildenborough) (Desulfovibrio vulgaris)
Reaction: 2 hydron (CHEBI:15378) + 2 di-mu-sulfido-diiron(1+) (CHEBI:33738) => dihydrogen (CHEBI:18276) + 2 di-mu-sulfido-diiron(2+) (CHEBI:33737)

Catalytic residues:
- Glu156 (Glu156 in PDB 1hfe chain L, CATH 3.40.950.10): proton acceptor, proton donor, proton relay
- Glu159 (Glu159 in PDB 1hfe chain L, CATH 3.40.950.10): proton acceptor, proton donor, proton relay
- Cys178 (Cys178 in PDB 1hfe chain L, CATH 3.40.950.10): proton acceptor, proton donor, proton relay
- Ser198 (Ser198 in PDB 1hfe chain L, CATH 3.40.950.10): proton acceptor, proton donor, proton relay
- Lys237 (Lys237 in PDB 1hfe chain L, CATH 3.40.50.1780): proton acceptor, proton donor, proton relay
- Glu240 (Glu240 in PDB 1hfe chain L, CATH 3.40.50.1780): proton acceptor, proton donor, proton relay
- Glu245 (Glu245 in PDB 1hfe chain L, CATH 3.40.50.1780): proton acceptor, proton donor, proton relay
- Cys382 (Cys382 in PDB 1hfe chain L, CATH 3.40.50.1780): metal ligand

Mechanism proposal 1 (rating 3 of 3): The catalytically active redox state for the binuclear iron centre is, for the formation of hydrogen, Fe(I) Fe(I). This becomes protonated by Lys 237 with the proximal Fe (I) centre accepting a proton. The proximal centre then passes two electrons to the proton to form a hydride ion which stays bonded to the iron, and the distal iron centre assists with this by passing an electron to the proximal centre, forming a Fe (II) Fe (II)H- centre. The bidentate iron ligand DTN is then able to accept a further proton from Cys 178 which allows the hydride ion to act as a base and form molecular hydrogen. This stays bound to the proximal iron centre until an electron is passed from the protein to the centre, at which point H2 is released, generating an Fe (I) Fe (II) centre, which must be further reduced by accepting an electron from the surrounding protein to reform the catalytically active structure. The electrons are presumed to come from the nearby iron sulphur centre, which in turn connects with reducing agents in the cell.
Step 1. Each of the Fe(I) centres donates a single electron to one of the Lys237 protons, forming a 2-electron-3-centre bond bridging the two Fe(II) centres. The loss of the proton from Lys237 initiates a proton relay chain that involves Glu240, three water molecules and Glu245 before terminating in the bulk solvent.
Step 2. One of the iron-bound thiolates deprotonates Cys178, which initiates a proton relay chain that involves water,Glu156, Ser198 and Glu159 before terminating in bulk solvent.
Step 3. The bridging hydride deprotonates the thiol, reforming the bound thiolate and a hydrogen molecule bound to one of the Fe(II) centres in a bidentate fashion.
Step 4. Ferrocytochrome C2 donates a single electron through three iron-sulfur clusters and to the on the Fe(II) centres. This initiates the coordination of the hydrogen molecule through a single hydrogen atom to both iron centres.
Step 5. One of the carbon monoxide ligands initiates a nucleophilic substitution, resulting in the hydrogen molecule being bound to the Fe(II) centre in a bidentate fashion.
Step 6. Ferrocytochrome C3 donates a second electron through three iron-sulfur clusters to the second Fe(II) centre, initiating the heterolysis of the bond between the hydrogen molecule and Fe(II) centre.
Chemical components: native state of cofactor regenerated, native state of enzyme regenerated, bimolecular nucleophilic substitution, coordination, electron transfer, substitution (not covered by the Ingold mechanisms), heterolysis, proton transfer
References: Enzymatic Mechanism of Fe-Only Hydrogenase: Density Functional Study on H−H Making/Breaking at the Diiron Cluster with Concerted Proton and Electron Transfers (PMID:14753812); doi:10.1063/1.1519252; A Density Functional Theory Study on the Active Center of Fe-Only Hydrogenase: Characterization and Electronic Structure of the Redox States (PMID:11982382); Fe-only hydrogenases: structure, function and evolution (PMID:12121756); Desulfovibrio desulfuricans iron hydrogenase: the structure shows unusual coordination to an active site Fe binuclear center (PMID:10368269); X-ray Crystal Structure of the Fe-Only Hydrogenase (CpI) from Clostridium pasteurianum to 1.8 Angstrom Resolution (PMID:9836629); (14)N HYSCORE investigation of the H-cluster of [FeFe] hydrogenase: evidence for a nitrogen in the dithiol bridge. (PMID:19639134); On understanding proton transfer to the biocatalytic [Fe-Fe](H) sub-cluster in [Fe-Fe]H(2)ases: QM/MM MD simulations. (PMID:21296047); Mechanism of O2 diffusion and reduction in FeFe hydrogenases. (PMID:27995927); Electron transfer activation of a second water channel for proton transport in [FeFe]-hydrogenase. (PMID:25494798); Molecular basis of [FeFe]-hydrogenase function: an insight into the complex interplay between protein and catalytic cofactor. (PMID:23507618); Site saturation mutagenesis demonstrates a central role for cysteine 298 as proton donor to the catalytic site in CaHydA [FeFe]-hydrogenase. (PMID:23133586); Mechanism of proton transfer in [FeFe]-hydrogenase from Clostridium pasteurianum. (PMID:21900241); The cyanide ligands of [FeFe] hydrogenase: pulse EPR studies of (13)C and (15)N-labeled H-cluster. (PMID:25133957); Importance of the protein framework for catalytic activity of [FeFe]-hydrogenases. (PMID:22110126); Computational investigation of [FeFe]-hydrogenase models: characterization of singly and doubly protonated intermediates and mechanistic insights. (PMID:25207842); Reactions of [FeFe]-hydrogenase models involving the formation of hydrides related to proton reduction and hydrogen oxidation. (PMID:23846321); Does the environment around the H-cluster allow coordination of the pendant amine to the catalytic iron center in [FeFe] hydrogenases? Answers from theory. (PMID:23793236); Insights into [FeFe]-hydrogenase structure, mechanism, and maturation. (PMID:21827941); Residue Mutations in [Fe-Fe]-hydrogenase Impedes O(2) Binding: A QM/MM Investigation. (PMID:20485511); Effect of Lewis acid on the structure of a diiron dithiolate complex based on the active site of [FeFe]-hydrogenase assessed by density functional theory. (PMID:19809728); [Fe-Fe]-hydrogenase Reactivated by Residue Mutations as Bridging Carbonyl Rearranges: A QM/MM Study. (PMID:26045628); Inactivation of [Fe-Fe]-Hydrogenase by O(2). Thermodynamics and Frontier Molecular Orbitals Analyses. (PMID:20160838)
